Text mining of the figure suggests these Homo sapiens genes: GBA1, GBA1LP, GBA3, DECR1, SLC2A1

Caption: Process diagram of the biosynthesis of valine and leucine in C. glutamicum. The pathway shown here is constructed using the information from both the KEGG and the METACYC databases. Metabolites outside the cell are not directly included in the model system. As 2-ketoisovalerate (KIV) is the starting point for both products, its production and degradation are highly regulated. For this purpose four feedback inhibitions control the reactions linked to this intermediate. Val and Leu can be transported out of the cell when not needed thereby competing for a free binding site in the transporting enzyme. Note that enzymes are omitted from this process diagram for the sake of a clear arrangement of the participating species.
Paper: Modeling metabolic networks in C. glutamicum: a comparison of rate laws in combination with various parameter optimization strategies. Andreas Dräger, et al. BMC Syst Biol. 2009;3:5-5. PMC2661887, F1
Pathway figure: Process diagram of the biosynthesis of valine and leucine in C
